Candidate Homo sapiens genes, from OCR of the figure and alias matching: EGFR, GRB2, MTOR

Caption: MAPK signaling pathway in CRC. Mutations in KRAS and BRAF result in constitutive activation of the signaling cascade resulting in uninhibited cellular proliferation and tumor growth. These effects occur downstream of the EGFR receptor, rendering this mutant tumors resistant to anti EGFR therapies. CRC, colorectal cancer; EGFR, epidermal growth factor receptor; MEK, mitogen-activated protein kinase
Paper: BRAF mutant colorectal cancer as a distinct subset of colorectal cancer: clinical characteristics, clinical behavior, and response to targeted therapies. Callisia N. Clarke, et al. J Gastrointest Oncol. 2015 Dec;6(6):660-667. PMC4671844, Figure 2
Pathway figure: MAPK signaling pathway in CRC
